Reaction: NAD+ + H2O + 7-Acetoxycoumarin-4-carboxaldehyde <-> NADH + H+ + 7-Acetoxycoumarin-4-carboxylate (SABIO-RK)

Homo sapiens: aldehyde dehydrogenase (NAD+) (EC 1.2.1.3), ALDH2 (P05091). Source: Kinetics and Specificity of Human Liver Aldehyde Dehydrogenases toward Aliphatic, Aromatic, and Fused Polycyclic Aldehydes (PMID 8605195).
  7-Acetoxycoumarin-4-carboxaldehyde + H2O + NAD+ => 7-Acetoxycoumarin-4-carboxylate + NADH + H+; tissue liver; pH 9.5, 25 °C; kcat 1.083 ± 0.5667 s^-1, Km(7-Acetoxycoumarin-4-carboxaldehyde) 6e-08 ± 3e-08 M